Organism: Anopheles gambiae (African malaria mosquito)

Member: Ubiquinone biosynthesis protein COQ4 homolog, mitochondrial, gene AGAP005199, UniProt Q7Q9J8, EC 4.1.1.130
  a 4-hydroxy-3-methoxy-5-(all-trans-polyprenyl)benzoate + H(+) = a 2-methoxy-6-(all-trans-polyprenyl)phenol + CO2 [RHEA:81179]
  Cofactors: Zn(2+)
  Location: Mitochondrion inner membrane; Peripheral membrane protein; Matrix side
  Function: Lyase that catalyzes the C1-decarboxylation of 4-hydroxy-3-methoxy-5-(all-trans-polyprenyl)benzoic acid into 2-methoxy-6-(all-trans-polyprenyl)phenol during ubiquinone biosynthesis.
  Evidence for the pathway: by sequence model

Pathway: ubiquinone biosynthesis (cofactor biosynthesis) in Anopheles gambiae (African malaria mosquito).
